Motility and chemotaxis

Organism: Bacillus subtilis 168
Source: SubtiWiki functional category

Parent categories: Lifestyles > Exponential and early post-exponential lifestyles

Sub-categories: Signal transduction in motility and chemotaxis; Flagellar proteins; Motility and chemotaxis/ other

Genes and their functions:
- cheA (BSU_16430): chemotactic signal modulator
   product: two-component sensor kinase
   reaction: autophosphorylation, phosphorylation of cheY and cheB [PMID 11553614]; ATP + protein L-histidine => ADP + protein N-phospho-L-histidine (according to UniProt)
   effectors: phosphorylation of cheA is stimulated by interaction with the complex of deaminated mcpC-cheD [PMID 22931217]; the kinase activity of cheA is activated by chemoreceptors bound to cheD [PMID 23226535]
   modification: autophosphorylation on a His residue
   localization: membrane (according to UniProt); localizes to the cell poles [PMID 21098025]
- cheB (BSU_16420): motility and chemotaxis
   product: MCP-glutamate methylesterase / two-component response regulator-like
   EC: 3.1.1.61
   reaction: [protein]-L-glutamate 5-O-methyl ester + H2O => H+ + L-glutamyl-[protein] + methanol (according to UniProt); H2O + L-glutaminyl-[protein] => L-glutamyl-[protein] + NH4+ (according to UniProt)
   modification: phosphorylated on a Asp residue by cheA [PMID 11553614]
   localization: cytoplasm (according to UniProt)
- cheC (BSU_16450): motility and chemotaxis
   product: cheY-P phosphatase
   reaction: cheY-P phosphatase; controls binding of cheD to chemoreceptors in response to the levels of cheY-P [PMID 23226535]
   effectors: interaction with cheD enhances phosphatase activity towards cheY-P [PMID 17908686]
- cheD (BSU_16460): motility and chemotaxis
   product: protein deaminase, cheC activity modulator
   EC: 3.5.1.44
   reaction: binds chemoreceptors and increases their ability to activate the kinase activity of cheA [PMID 23226535]; H2O + L-glutaminyl-[protein] => L-glutamyl-[protein] + NH4+ (according to UniProt); deaminates Gln-586, Gln-593, and Gln594 in mcpA [PMID 22931217]; deaminates Gln-609 in mcpC [PMID 22931217]
- cheR (BSU_22720): motility, chemotaxis
   product: MCPs methyltransferase
   EC: 2.1.1.80
   reaction: methylation of specific glutamate residues in the cytoplasmic domain of methyl-accepting chemotactic protein receptors (MCPRs); L-glutamyl-[protein] + S-adenosyl-L-methionine => [protein]-L-glutamate 5-O-methyl ester + S-adenosyl-L-homocysteine (according to UniProt)
- cheY (BSU_16330): modulation of flagellar switch bias
   product: two-component response regulator
   modification: phosphorylated by cheA on an Asp residue; dephosphorylated by cheC [PMID 23226535]
   localization: cytoplasm (according to UniProt)
- cheV (BSU_14010): control of CheA activity
   product: CheA modulator
   modification: the C-terminal two-component receiver domain is phosphorylated on a Asp residue by cheA [PMID 11553614]
   localization: forms lateral clusters (phosphorylated form), but in the presence of high asparagine concentration (non-phosphorylated form) there is a reversible re-localization to the poles of the cell [PMID 21098025]
- cheW (BSU_16440): control of cheA activity
   product: CheA modulator
   localization: cytoplasm (according to UniProt); predominantly present at the cell poles [PMID 21098025]
- hemAT (BSU_10380): movement towards oxygen
   product: haem-based aerotactic transducer
   reaction: required for full expression of the phoD-tatAD-tatCD operon [PMID 23180473]; responsible for attractant response towards phenol and other aromatics at low (micromolar) concentrations [PMID 35007157]
   cofactors: heme
   localization: forms clusters at the cell poles [PMID 21515776]; homogeneous cytoplasmic distribution in chain-forming cells during the logarithmic phase [PMID 23180473]; polar foci in individual cells at later growth stages [PMID 23180473]
- yfmS (BSU_07360): control of chemotaxis
   product: soluble chemotaxis receptor
   localization: forms clusters at the cell poles [PMID 21515776]
- mcpA (BSU_31240): control of chemotaxis, sensing of acidic enviromnents
   product: methyl-accepting chemotaxis protein
   reaction: responsible for repellent response towards phenol and other aromatics (via the signaling domain) [PMID 35007157]
   modification: deamination of Gln-586, Gln-593, and Gln-594 (by cheD) [PMID 22931217]
   localization: cell membrane [PMID 18763711, 21515776]
- mcpB (BSU_31260): control of chemotaxis, sensing of different compounds
   product: methyl-accepting chemotaxis protein
   effectors: asparagine (binds to the part of McpB that is exposed to the exterior) [PMID 19864420]
   kinetics: K(D) for asparagine: 14 myM [PMID 19864420]
   modification: methylated at residues Gln371, Glu630, and Glu637 [PMID 20864474]
   localization: cell membrane [PMID 18763711, 21515776]; localized at the cell poles, but in the presence of high asparagine concentration there is a reversible re-localization to the sides of the cell (lateral clusters) [PMID 21098025]
- mcpC (BSU_13950): control of chemotaxis to proline, threonine, glycine, serine, lysine, valine and arginine
   product: methyl-accepting chemotaxis protein
   reaction: deaminated mcpC stimulates phosphorylation of cheA [PMID 22931217]; responsible for attractant response towards phenol and other aromatics at low (micromolar) concentrations [PMID 35007157]
   modification: deamination of Gln-609 (by cheD) [PMID 22931217], deaminated mcpC stimulates phosphorylation of cheA [PMID 22931217]
   localization: cell membrane [PMID 18763711, 21515776]
- tlpA (BSU_31250): control of chemotaxis, sensing of acidic environments
   product: methyl-accepting chemotaxis protein
   localization: cell membrane [PMID 21515776], Polar (Septum) [PMID 16479537]; accumulates at strongly curved membrane areas generated during cell division [PMID 26522943]
- tlpB (BSU_31230): control of chemotaxis, sensing of alkaline environments
   product: methyl-accepting chemotaxis protein
   localization: cell membrane [PMID 21515776]
- tlpC (BSU_03440): control of chemotaxis
   product: methyl-accepting chemotaxis protein
   localization: cell membrane [PMID 21515776]
- yoaH (BSU_18610): control of chemotaxis
   product: membrane-bound chemotaxis receptor
   localization: cell membrane [PMID 21515776]
- yvaQ (BSU_33690): control of chemotaxis
   product: membrane-bound chemotaxis receptor
   localization: cell membrane (according to UniProt)
- csrA (BSU_35370): control of hag translation
   product: RNA chaperone, motility regulator
   reaction: csrA binds the hag mRNA to inhibit translation [PMID 21895793]; binds sr1 RNA and ahrC mRNA to promote their base pairing and to control arginine metabolism [PMID 31043113]
   effectors: csrA is sequestered by interaction with fliW (the two proteins form a conserved module in many bacteria) [PMID 21895793, 27516547]
   localization: cytoplasm (according to UniProt)
- epr (BSU_38400): protein degradation
   product: minor extracellular serine protease
   localization: extracellular (signal peptide) [PMID 18957862]
- epsE (BSU_34330): biofilm formation
   product: glycosyltransferase, inhibitor of motility
   reaction: arrests flagellar rotation in a manner similar to that of a clutch, by disengaging motor force-generating elements in cells embedded in the biofilm matrix, separates the cytoplasmic fliG motor from the motA-motB stator [PMID 18566286]; biosynthesis of extracellular polysaccharides [PMID 21170308]
   modification: phosphorylated by epsB on a Tyr residue [PMID 25085422]
   localization: cell membrane, forms spots at flagellar basal bodies [PMID 18566286]
- flgM (BSU_35430): control of sigD activity
   product: anti-sigD
   localization: secreted and extracellularly degraded by the proteases epr and wprA [PMID 25313396]; secretion of FlgM requires the fliF/fliG basal body proteins, the flagellar type III export apparatus components fliO, fliP, fliQ, fliR, flhA, and flhB, and the substrate specificity switch regulator fliK [PMID 25313396]
- fliY (BSU_16320): movement and chemotaxis
   product: flagellar C ring protein
   reaction: dephosphorylation of cheY-P [PMID 30455280]
   modification: phosphorylated on Arg-251 [PMID 22517742]
   localization: cell membrane (according to UniProt)
- lonA (BSU_28200): protein quality control, control of swarming motility
   product: class III heat-shock ATP-dependent protease
   reaction: Hydrolysis of proteins in presence of ATP (according to UniProt); inhibits swarming motility by preventing accumulation of SwrA in liquid medium [PMID 25538299]
   localization: coincident with the nucleoid during normal growth and localized to the forespore during development [PMID 18689473]
- luxS (BSU_30670): methionine salvage
   product: S-ribosylhomocysteine lyase
   EC: 4.4.1.21
   reaction: S-(5-deoxy-D-ribos-5-yl)-L-homocysteine => (S)-4,5-dihydroxypentane-2,3-dione + L-homocysteine (according to UniProt)
   effectors: subject to feedback inhibition [PMID 19258532]
- motI (BSU_22910): control of motA activity
   product: c-di-GMP receptor protein
   cofactors: c-di-GMP [PMID 22821967]
   effectors: binding of c-di-GMP stimulates the inhibitory interaction with motA [PMID 22821967]
   localization: forms motA-dependent spots at the membrane [PMID 29196522]
- pdeH (BSU_31740): degradation of c-di-GMP
   product: c-di-GMP degrading phosphodiesterase
   EC: 3.1.3.71
   reaction: degradation of c-di-GMP [PMID 23893111]
- rho (BSU_37080): transcriptional termination
   product: transcriptional termination protein
   reaction: binds to RNA sites (rut sites) to facilitate transcription termination (see Table S4 of Delaleau et al. for a list of all 600 rut sites) [PMID 40808302]; prevents the formation of antiterminator-like RNA structures that could otherwise compete with the terminator hairpin [PMID 36154805]
- sigD (BSU_16470): regulation of flagella, motility, chemotaxis and autolysis
   product: RNA polymerase sigma factor SigD
   effectors: interaction with flgM inhibits SigD activity [PMID 10207036]
- smiA (BSU_35319): control of swarming motility
   product: adaptor protein for lonA-mediated degradation of swrA
- swrA (BSU_35230): control of degU activity
   product: swarming motility protein
   reaction: interacts with the N-terminal domain of degU to control the activity of degU [PMID 22496484]
   localization: cytoplasm (according to Swiss-Prot)
- swrAA/2 (BSU_35239): essential for swarming differentiation on solid surfaces
   product: swarming motility protein
- swrB (BSU_16480): control of sigD activity
   localization: membrane-proximal (Spotty) [PMID 16479537]; membrane [PMID 26244495]; localizes as puncta at the membrane in numbers fewer than that of flagellar basal bodies [PMID 34124944]
- swrD (BSU_16299): swarming
   product: swarming protein
- flgB (BSU_16180): movement and chemotaxis
   product: flagellar basal-body rod protein
   reaction: part of the flagellar rod-hook (in fliE-flgB-flgC-flhO-flhP-flgE out, connection to hag) [PMID 39211283]
   localization: bacterial flagellum basal body (according to Swiss-Prot),  extracellular (no signal peptide) [PMID 18957862]
- flgC (BSU_16190): movement and chemotaxis
   product: flagellar basal-body rod protein
   reaction: part of the flagellar rod-hook (in fliE-flgB-flgC-flhO-flhP-flgE out, connection to hag) [PMID 39211283]
   localization: bacterial flagellum basal body (according to Swiss-Prot), extracellular (no signal peptide) [PMID 18957862]
- flgD (BSU_16280): flagellar hook assembly
   product: flagellar hook cap
   reaction: flagellar hook assembly [PMID 22730131]; assists incorporation of a flgE monomer into the nascent hook structure [PMID 26490009]
   localization: flagellum hook (according to UniProt)
- flgE (BSU_16290): movement and chemotaxis
   product: flagellar hook protein
   reaction: part of the flagellar rod-hook (in fliE-flgB-flgC-flhO-flhP-flgE out, connection to hag) [PMID 39211283]
   localization: bacterial flagellum basal body (according to UniProt); extracellular (no signal peptide) [PMID 18957862]; membrane associated [PMID 18763711]
- flgK (BSU_35410): motility and chemotaxis
   product: flagellar hook-filament junction proteins
   localization: extracellular (no signal peptide) [PMID 18957862]
- flgL (BSU_35400): motility and chemotaxis
   product: flagellar hook-filament junction proteins
   localization: secreted (according to Swiss-Prot)
- flgN (BSU_35420): flagellar filament assembly
   product: flagellar filament assembly protein
   reaction: essential for flagellar filament assembly, export of hook-filament junction proteins flgK and flgL [PMID 24706744]
   modification: phosphorylated on Arg-60 [PMID 22517742], phosphorylation does not affect the properties of the protein [PMID 24706744]; phosphorylation on Tyr-49 [PMID 17218307], phosphorylation does not affect the properties of the protein [PMID 24706744]
- flhA (BSU_16390): flagellum and nanotube assembly
   product: part of the type III CORE export apparatus
   localization: cell membrane [PMID 20534509], 8 transmembrane helices [PMID 24064315]
- flhB (BSU_16380): flagellum and nanotube assembly
   product: part of the type III CORE export apparatus
   localization: cell membrane, 4 transmembrane helices [PMID 24064315]
- flhF (BSU_16400): placement and assembly of polar flagella
   product: signal recognition particle-like GTPase
   reaction: GTPase activity [PMID 22056770]; placement of the first flagellar protein, fliF [PMID 22056770]
   effectors: interaction with flhG activates the GTPase activity of flhF [PMID 22056770]
   localization: cytoplasma [PMID 39211283]
- flhO (BSU_36400): motility and chemotaxis
   product: flagellar basal-body rod protein
   reaction: assembly of the flagellar hook [PMID 22730131]; part of the flagellar rod-hook (in fliE-flgB-flgC-flhO-flhP-flgE out, connection to hag) [PMID 39211283]
   localization: extracellular (no signal peptide) [PMID 18957862]; flagellum hook (according to UniProt)
- flhP (BSU_36390): motility and chemotaxis
   product: flagellar hook-basal body rod protein
   reaction: assembly of the flagellar hook [PMID 22730131]; part of the flagellar rod-hook (in fliE-flgB-flgC-flhO-flhP-flgE out, connection to hag) [PMID 39211283]
   localization: extracellular (no signal peptide) [PMID 18957862]; flagellum hook (according to UniProt)
- fliD (BSU_35340): Motility and chemotaxis
   product: extracytoplasmic chaperone required for polymerization of flagellin
   localization: extracellular (no signal peptide) [PMID 18957862]
- fliE (BSU_16200): movement and chemotaxis
   product: flagellar hook-basal body protein
   reaction: part of the flagellar rod-hook (in fliE-flgB-flgC-flhO-flhP-flgE out, connection to hag) [PMID 39211283]
   localization: bacterial flagellum basal body (according to Swiss-Prot)
- fliF (BSU_16210): movement and chemotaxis
   product: flagellar basal-body M-ring protein
   reaction: required for correct localization of fliM [PMID 23190039]
   localization: cell membrane [PMID 18763711]
- fliG (BSU_16220): movement and chemotaxis
   product: flagellar C ring protein
   reaction: physically transduces force from motA to the rotation of fliF
   effectors: interaction with epsE prevents energetization of the flagellum by motA-motB [PMID 18566286]
   localization: cell membrane (according to UniProt)
- fliH (BSU_16230): movement and chemotaxis
   product: flagellar assembly protein
   localization: cytoplasm, as part of the flagellum attached to the membrane [PMID 26490009]
- fliI (BSU_16240): export of flagellar proteins
   product: flagellar-specific ATPase
   EC: 3.6.3.14
   reaction: ATP + 4 H+ + H2O => ADP + 5 H+ + phosphate (according to UniProt)
   localization: cytoplasm, as part of the flagellum attached to the membrane [PMID 26490009]
- fliJ (BSU_16250): movement and chemotaxis
   product: flagellar protein required for formation of basal body
   localization: cytoplasm, as part of the flagellum attached to the membrane [PMID 26490009]
- fliK (BSU_16270): movement and chemotaxis
   product: flagellar hook-length control
   localization: flagellum hook (according to UniProt)
- fliL (BSU_16300): movement and chemotaxis
   product: flagellar protein required for flagellar formation, membrane protein
   localization: cell membrane (according to UniProt)
- fliM (BSU_16310): movement and chemotaxis
   product: flagellar C ring protein
   localization: cell membrane (according to UniProt); flagellum basal body (according to UniProt); localizes as individual spots (puncta), this requires fliF [PMID 23190039]
- fliO (BSU_16340): flagellum and nanotube assembly
   product: part of the type III CORE export apparatus
   localization: cell membrane (according to UniProt)
- fliP (BSU_16350): flagellum and nanotube assembly
   product: part of the type III CORE export apparatus
   localization: cell membrane (according to UniProt); flagellum basal body (according to UniProt)
- fliQ (BSU_16360): flagellum and nanotube assembly
   product: part of the type III CORE export apparatus
   localization: cell membrane (according to UniProt); flagellum basal body (according to UniProt)
- fliR (BSU_16370): flagellum and nanotube assembly
   product: part of the type III CORE export apparatus
   localization: cell membrane (according to UniProt); flagellum basal body (according to UniProt)
- fliS (BSU_35330): Motility and chemotaxis
   product: chaperone for flagellin export
   reaction: prevents premature assembly of hag [PMID 26490009]
   localization: cytoplasm (according to UniProt)
- fliT (BSU_35320): movement and chemotaxis
   product: chaperone for fliD export
   reaction: prevents premature assembly of fliD [PMID 26490009]
   localization: cytoplasm (according to UniProt)
- fliW (BSU_35380): control of csrA activity
   product: flagellar assembly factor, csrA antagonist
   reaction: fliW binds csrA when hag is secreted after hook completion (and fliW released from the hag-fliW complex) to allow translation of the hag mRNA [PMID 21895793]
   localization: cytoplasm (according to Swiss-Prot)
- fliY (BSU_16320): movement and chemotaxis
   product: flagellar C ring protein
   reaction: dephosphorylation of cheY-P [PMID 30455280]
   modification: phosphorylated on Arg-251 [PMID 22517742]
   localization: cell membrane (according to UniProt)
- hag (BSU_35360): motility and chemotaxis
   product: flagellin protein
   localization: extracellular (no signal peptide), major component of the secretome [PMID 18957862]; membrane [PMID 18763711]
- motA (BSU_13690): Motility and chemotaxis
   product: flagellar stator subunit
   effectors: the interaction with motI inhibits motA activity [PMID 22821967]
   localization: anchored to the cell wall, extending through the cell membrane [PMID 29196522]
- motB (BSU_13680): Motility and chemotaxis
   product: flagellar stator subunit
   modification: protonation of Asp-24 is essential for torque generation [PMID 23888912, 9573160]
   localization: anchored to the cell wall, extending through the cell membrane [PMID 29196522]
- motP (BSU_29730): motility and chemotaxis
   product: motility protein (flagellar motor rotation)
   localization: cell membrane (according to UniProt)
- motS (BSU_29720): motility and chemotaxis
   product: motility protein (flagellar motor rotation)
   localization: cell membrane, the larger portion of the protein is exposed to the extracellular space [PMID 29109979]
- yhbE (BSU_08950): assembly of the flagellar hook and filament
   product: bactofilin
   localization: discrete assemblies at the cell membrane [PMID 26517549]; assemblies are highly mobile [PMID 26517549]
- yhbF (BSU_08960): assembly of the flagellar hook and filament
   product: bactofilin
   localization: discrete assemblies at the cell membrane [PMID 26517549]; assemblies are relatively static, and partially colocalize with flagellar basal bodies [PMID 26517549]
- ylqH (BSU_16080): unknown
- yvyC (BSU_35350): unknown
- yvyF (BSU_35440): unknown
- yvzB (BSU_35150): unknown
- flhG (BSU_16410): activation of flhF
   product: GTPase activating protein
   reaction: ATP + H2O => ADP + H+ + phosphate; binds flhF and stimulates its GTPase activity [PMID 22056770]; controls the distance between the flagellar bodies [PMID 23190039]
   localization: cytoplasm (homogeneous) and flagellar basal body [PMID 25733861, 16479537]
- lytC (BSU_35620): major autolysin, cell separation, wall turnover
   product: N-acetylmuramoyl-L-alanine amidase
   EC: 3.5.1.28
   reaction: Hydrolyzes the link between N-acetylmuramoyl residues and L-amino acid residues in certain cell-wall glycopeptides (according to UniProt)
   localization: secreted (according to Swiss-Prot); for an analysis of motion of lytC, see [PMID 38381561]
- ycdA (BSU_02780): swarming motility
   product: lipoprotein
   localization: lipoprotein [PMID 22496484]; membrane associated [PMID 18763711]
- yozG (BSU_18740): unknown
